Mitochondrial energetic metabolism: a simplified model of TCA cycle with ATP production (CellML model, repository biosimulations/biosimulations-physiome)

Publication: PMID 19007794

This CellML runs in both OpenCell and COR. It is the unscaled version of the model, taken from equations 16-25 in the original paper. There are no published results (figures) for the unscaled model therefore we do not know whether or not this CellML model is capable of reproducing the orignal model's results.
ABSTRACT: Mitochondria play a central role in cellular energetic metabolism. The essential parts of this metabolism are the tricarboxylic acid (TCA) cycle, the respiratory chain and the adenosine triphosphate (ATP) synthesis machinery. Here a simplified model of these three metabolic components with a limited set of differential equations is presented. The existence of a steady state is demonstrated and results of numerical simulations are presented. The relevance of a simple model to represent actual in vivo behavior is discussed.
The original paper reference is cited below:
Mitochondrial energetic metabolism: a simplified model of TCA cycle with ATP production, Nazaret C, Heiske M, Thurley K, and Mazat JP, 2009, Journal of Theoretical Biology, 258, 455-464. PubMed ID: 19007794

Component Pyr
  values: Pyr = 0.154 micromolar
  d(Pyr)/dtime = v1 - (v2 + v7)
Component AcCoA
  values: AcCoA = 0.063 micromolar
  d(AcCoA)/dtime = v2 - v3
Component Cit
  values: Cit = 0.44 micromolar
  d(Cit)/dtime = v3 - v4
Component KG
  values: KG = 0.225 micromolar
  d(KG)/dtime = v4 + v6 - v5
Component OAA
  values: OAA = 0.005 micromolar
  d(OAA)/dtime = v5 + v7 - (v3 + v8 + v6)
Component NAD
  values: NAD = 0.856 micromolar
  d(NAD)/dtime = vresp - (v2 + v4 + 2 * v5)
Component ATP
  values: ATP = 3.536 micromolar
  d(ATP)/dtime = vATP + v5 - (vANT + v7)
Component delta_psi
  values: delta_psi = 150 millivolt, C = 6.75e-06 millimolar per millivolt
  d(delta_psi)/dtime = 1 / C * (10 * vresp - (3 * vATP + vleak + vANT))
Component v1
  values: k1 = 38 micromolar per second
  v1 = k1
Component v2
  values: k2 = 152 second order rate constant
  v2 = k2 * Pyr * NAD
Component v3
  values: k3 = 57142 second order rate constant
  v3 = k3 * OAA * AcCoA
Component v4
  values: k4 = 53 second order rate constant
  v4 = k4 * Cit * NAD
Component v5
  values: k5 = 82361 third order rate constant
  v5 = k5 * KG * NAD * (At - ATP)
Component v6
  values: k6 = 0.0032 first order rate constant
  v6 = k6 * (OAA - KG)
Component v7
  values: k7 = 40 second order rate constant
  v7 = k7 * Pyr * ATP
Component v8
  values: k8 = 3.6 first order rate constant
  v8 = k8 * OAA
Component vANT
  values: kANT = 0.1 first order rate constant
  vANT = kANT * ATP
Component vleak
  values: kleak = 0.426 molar per millivolt per second
  vleak = kleak * delta_psi
Component vresp
  values: kresp = 2.5 millimolar per second, K = 2 millimolar, a = 0.1 per millivolt, delta_psi_m = 150 millivolt
  vresp = kresp * (Nt - NAD) / (K + Nt - NAD) * 1 / (1 + exp(a * (delta_psi - delta_psi_m)))
Component vATP
  values: kATP = 131.9 millimolar per second, b = 4 per micromolar
  vATP = kATP * (2 / (1 + exp(b * (ATP - ATP_crit_delta_psi))) - 1)
Component ATP_crit_delta_psi
  values: R = 8.314 joule per mole kelvin, T = 298 kelvin, F = 96485 coulomb per mole, Kapp = 4.4e-06 per millimolar, Pi = 2.44 millimolar
  ATP_crit_delta_psi = At / (1 + exp((-3) * delta_G_transport / (R * T)) / (Kapp * Pi))
  delta_G_transport = 0.0012 * F * delta_psi
Component model_parameters
  values: At = 4.16 millimolar, Nt = 1.07 millimolar